Data on one enzyme class from the literature (BRENDA)
Reaction: hippurate + H2O = benzoate + glycine
Reaction and mechanism in Campylobacter jejuni: hippurate + H2O = benzoate + glycine (residues Asp76, Aps104, Glu134, Glu135, His161 and His356 are involved in zinc-binding and enzyme catalysis) [Steele 2006]
Natural substrates and products in Campylobacter jejuni: hippurate + H2O -> benzoate + glycine [Steele 2006]
Substrates and products in Campylobacter jejuni: 4-aminobenzoyl-glutamate + H2O -> 4-aminobenzoate + glutamate [Steele 2006]; hippurate + H2O -> benzoate + glycine (i.e. N-benzoylglycine) [Steele 2006]; substrate specificity, the enzyme also shows metallocarboxypeptidase activity with carboxypeptidase substrates in vitro, displaying its highest activity against N-benzoyl-linked small aliphatic acids, overview, the enzyme does not hydrolyze typical substrates for aminopeptidases, lysine-p-nitroanilide, leucine-p-nitroanilide, or endopeptidases, N-benzoylarginine-p-nitroanilide, succinylphenylalanine-4-nitroanilide [Steele 2006]; N-acetylalanine + H2O -> acetate + alanine [Steele 2006]; N-acetylglycine + H2O -> acetate + glycine [Steele 2006]; N-benzoylalanine + H2O -> benzoate + alanine [Steele 2006]; N-benzoylglutamate + H2O -> benzoate + glutamate [Steele 2006]; N-benzoylmethionine + H2O -> benzoate + methionine [Steele 2006]; N-benzoylphenylalanine + H2O -> benzoate + phenylalanine [Steele 2006]; N-benzoylvaline + H2O -> benzoate + valine [Steele 2006]
Metals and ions in Campylobacter jejuni: Ba2+ (10% activation at 10 mM) [Steele 2006]; K+ (20% activation at 10 mM) [Steele 2006]; Mg2+ (20% activation at 10 mM) [Steele 2006]; Zn2+ (1.98 molecules of zinc per enzyme subunit molecule, metalloenzyme) [Steele 2006]
Activators (+) in Campylobacter jejuni: EDTA (23.9% activation at 10 mM) [Steele 2006]
Inhibitors (-) in Campylobacter jejuni: 1,10-phenanthroline (99% inhibition at 0.5 mM) [Steele 2006]; 2-mercaptoethanol (20% inhibition at 2 mM) [Steele 2006]; Ag+ (98% inhibition at 2 mM) [Steele 2006]; Ca2+ (55% inhibition at 2 mM) [Steele 2006]; Cd2+ (65% inhibition at 2 mM) [Steele 2006]; Co2+ (70% inhibition at 2 mM) [Steele 2006]; Cu2+ (78% inhibition at 2 mM) [Steele 2006]; Fe2+ [Steele 2006]; no significant inhibition by E64, PMSF, and pepstatin at 0.5 mM [Steele 2006]; Ni2+ (65% inhibition at 2 mM) [Steele 2006]; Zn2+ (35% inhibition at 2 mM) [Steele 2006]
KM in Campylobacter jejuni: 0.159 mM for N-benzoylglutamate (pH 7.5, 37°C, purified recombinant wild-type enzyme) [Steele 2006]; 0.169 mM for N-benzoylalanine (pH 7.5, 37°C, purified recombinant wild-type enzyme) [Steele 2006]; 0.195 mM for N-benzoylphenylalanine (pH 7.5, 37°C, purified recombinant wild-type enzyme) [Steele 2006]; 0.303 mM for N-benzoylmethionine (pH 7.5, 37°C, purified recombinant wild-type enzyme) [Steele 2006]; 0.594 mM for N-benzoylvaline (pH 7.5, 37°C, purified recombinant wild-type enzyme) [Steele 2006]; 0.65 mM for hippurate (pH 7.5, 37°C, native enzyme in cell extract) [Steele 2006]; 0.764 mM for hippurate (pH 7.5, 37°C, purified recombinant wild-type enzyme) [Steele 2006]; 1.769 mM for 4-aminobenzoyl-glutamate (pH 7.5, 37°C, purified recombinant wild-type enzyme) [Steele 2006]; 2.778 mM for hippurate (pH 7.5, 37°C, recombinant mutant D76N) [Steele 2006]; 3.377 mM for N-acetylglycine (pH 7.5, 37°C, purified recombinant wild-type enzyme) [Steele 2006]; 5.45 mM for N-acetyl-L-alanine (pH 7.5, 37°C, purified recombinant wild-type enzyme) [Steele 2006]
kcat in Campylobacter jejuni: 0.052-2.1 s-1 for N-acetylglycine (pH 7.5, 37°C, purified recombinant wild-type enzyme) [Steele 2006]; 0.17 s-1 for N-benzoylglutamate (pH 7.5, 37°C, purified recombinant wild-type enzyme) [Steele 2006]; 0.5 s-1 for N-benzoylvaline (pH 7.5, 37°C, purified recombinant wild-type enzyme) [Steele 2006]; 1.4 s-1 for hippurate (pH 7.5, 37°C, purified recombinant wild-type enzyme) [Steele 2006]; 2-8 s-1 for N-acetyl-L-alanine (pH 7.5, 37°C, purified recombinant wild-type enzyme) [Steele 2006]; 2.32 s-1 for hippurate (pH 7.5, 37°C, recombinant mutant D76N) [Steele 2006]; 2.6 s-1 for N-benzoylmethionine (pH 7.5, 37°C, purified recombinant wild-type enzyme) [Steele 2006]; 5.95 s-1 for N-benzoylphenylalanine (pH 7.5, 37°C, purified recombinant wild-type enzyme) [Steele 2006]; 10.18 s-1 for N-acetylglycine (pH 7.5, 37°C, purified recombinant wild-type enzyme) [Steele 2006]; 13.33 s-1 for N-benzoylvaline (pH 7.5, 37°C, purified recombinant wild-type enzyme) [Steele 2006]; 14.75 s-1 for 4-aminobenzoyl-glutamate (pH 7.5, 37°C, purified recombinant wild-type enzyme) [Steele 2006]; 22.12 s-1 for N-acetyl-L-alanine (pH 7.5, 37°C, purified recombinant wild-type enzyme) [Steele 2006]; 29.38 s-1 for N-benzoylalanine (pH 7.5, 37°C, purified recombinant wild-type enzyme) [Steele 2006]; 48.72 s-1 for N-benzoylglutamate (pH 7.5, 37°C, purified recombinant wild-type enzyme) [Steele 2006]; 57.13 s-1 for N-benzoylmethionine (pH 7.5, 37°C, purified recombinant wild-type enzyme) [Steele 2006]; 81 s-1 for N-benzoylalanine (pH 7.5, 37°C, purified recombinant wild-type enzyme) [Steele 2006]; 98.73 s-1 for hippurate (pH 7.5, 37°C, purified recombinant wild-type enzyme) [Steele 2006]
Specific activity in Campylobacter jejuni: 120 µmol/min/mg (purified recombinant wild-type enzyme) [Steele 2006]
Variants in Campylobacter jejuni: D104N (site-directed mutagenesis, inactive mutant) [Steele 2006]; D76N (site-directed mutagenesis, the mutant shows over 12fold reduced activity compared to the wild-type enzyme) [Steele 2006]; E134Q (site-directed mutagenesis, inactive mutant) [Steele 2006]; E135Q (site-directed mutagenesis, inactive mutant) [Steele 2006]; H161A (site-directed mutagenesis, inactive mutant) [Steele 2006]; H356A (site-directed mutagenesis, inactive mutant) [Steele 2006]
Subunits in Campylobacter jejuni: the enzyme structure shows highly ordered alpha-helix and beta-sheet sequences [Steele 2006]; tetramer (4 * 42400, recombinant His6-tagged enzyme, SDS-PAGE) [Steele 2006]
Molecular weight in Campylobacter jejuni: 42400 Da (4 * 42400, recombinant His6-tagged enzyme, SDS-PAGE) [Steele 2006]; 193000 Da (recombinant His6-tagged enzyme, gel filtration) [Steele 2006]
pH optimum in Campylobacter jejuni: 7.5 [Steele 2006]
Temperature optimum in Campylobacter jejuni: 50 °C [Steele 2006]
Cloning in Campylobacter jejuni: gene hipO, expression of His6-tagged enzyme in Escherichia coli strain M15 [Steele 2006]
Purification in Campylobacter jejuni: recombinant His6-tagged enzyme from Escherichia coli strain M15 by nickel affinity chromatography [Steele 2006]
Substrates and products in Pseudomonas putida: itoic acid + H2O -> 2,3-dihydroxybenzoic acid + glycine (low specificity) [Ito 1993]; 4-acetyl-N-benzoyl-L-alanine + H2O -> 4-acetylbenzoic acid + L-alanine (low activity) [Miyagawa 1985]; 4-acetyl-N-benzoylglycine + H2O -> 4-acetylbenzoic acid + glycine [Miyagawa 1985]; 4-chloro-N-benzoyl-L-alanine + H2O -> 4-chlorobenzoic acid + L-alanine [Miyagawa 1985]; 4-chloro-N-benzoylglycine + H2O -> 4-chlorobenzoic acid + glycine [Miyagawa 1985]; 4-hydroxy-N-benzoyl-L-alanine -> 4-hydroxybenzoic acid + L-alanine (low activity) [Miyagawa 1985]; 4-hydroxy-N-benzoylglycine + H2O -> 4-hydroxybenzoic acid + glycine [Miyagawa 1985]; 4-hydroxy-N-benzoylglycine-L-histidyl-L-leucine + H2O -> 4-hydroxybenzoic acid + L-histidyl-L-leucine [Miyagawa 1985]; 4-nitro-N-benzoyl-L-alanine + H2O -> 4-nitrobenzoic acid + L-alanine [Miyagawa 1985]; 4-nitro-N-benzoylglycine + H2O -> 4-nitrobenzoic acid + glycine (best substrate) [Miyagawa 1985]; N-(4-nitrobenzoyl)-Gly-Gly-Gly + H2O -> 4-nitrobenzoic acid + Gly-Gly-Gly [Miyagawa 1985]; N-benzoyl-DL-methionine + H2O -> benzoic acid + DL-methionine (poor substrate) [Miyagawa 1985]; N-benzoyl-L-alanine + H2O -> benzoic acid + L-alanine [Miyagawa 1985]; N-benzoyl-L-aminobutyric acid + H2O -> benzoic acid + L-aminobutyric acid (low activity) [Miyagawa 1985]; N-benzoyl-L-valine + H2O -> benzoic acid + L-valine (poor substrate) [Miyagawa 1985]; N-benzoylglycine + H2O -> benzoic acid + glycine (hippurate) [Miyagawa 1985]; N-benzoylglycylglycylglycine + H2O -> benzoic acid + glycylglycylglycine [Miyagawa 1985]; N-[(4-hydroxyphenyl)carbonyl]glycine + H2O -> ? [Miyagawa 1985]
Inhibitors (-) in Pseudomonas putida: 2,2'-dipyridyl (80% inhibition at 1 mM) [Miyagawa 1985]; Ag2+ (complete inhibition at 1 mM) [Miyagawa 1985]; Ba2+ (slight inhibition at 1 mM) [Miyagawa 1985]; Co2+ (slight inhibition at 1 mM) [Miyagawa 1985]; Cu2+ (complete inhibition at 1 mM) [Miyagawa 1985]; Fe2+ (80% inhibition at 1 mM) [Miyagawa 1985]; Fe3+ (42% inhibition at 1 mM) [Miyagawa 1985]; Hg2+ (complete inhibition at 1 mM) [Miyagawa 1985]; iodoacetic acid (60% inhibition at 1 mM) [Miyagawa 1985]; Mn2+ (60% inhibition at 1 mM) [Miyagawa 1985]; Ni2+ (complete inhibition at 1 mM) [Miyagawa 1985]; o-phenanthroline (complete inhibition at 1 mM) [Miyagawa 1985]; p-chloromercuribenzoic acid (complete inhibition at 1 mM) [Miyagawa 1985]
KM in Pseudomonas putida: 0.37 mM for 4-chloro-N-benzoylglycine [Miyagawa 1985]; 0.54 mM for 4-acetyl-N-benzoylglycine [Miyagawa 1985]; 0.54 mM for N-[(4-hydroxyphenyl)carbonyl]glycine [Miyagawa 1985]; 0.71 mM for 4-chloro-N-benzoyl-L-alanine [Miyagawa 1985]; 0.72 mM for hippurate [Miyagawa 1985]; 0.87 mM for N-benzoyl-L-alanine [Miyagawa 1985]; 0.87 mM for N-benzoyl-L-aminobutyric acid [Miyagawa 1985]; 0.95 mM for 4-hydroxy-N-benzoyl-L-alanine [Miyagawa 1985]; 1.1 mM for 4-acetyl-N-benzoyl-L-alanine [Miyagawa 1985]; 1.2 mM for 4-nitro-N-benzoylglycine [Miyagawa 1985]; 1.25 mM for 4-nitro-N-benzoyl-L-alanine [Miyagawa 1985]
Specific activity in Pseudomonas putida: 426 µmol/min/mg [Miyagawa 1985]
Localisation in Pseudomonas putida: particle-bound [Ito 1993]
Source tissue in Pseudomonas putida: cell culture [Ito 1993]; cell culture (induction of enzyme synthesis by hippurate-containing media) [Miyagawa 1985]
Subunits in Pseudomonas putida: tetramer (4 * 42000, SDS-PAGE) [Miyagawa 1985]
Molecular weight in Pseudomonas putida: 42000 Da (4 * 42000, SDS-PAGE) [Miyagawa 1985]; 170000 Da (gel filtration) [Miyagawa 1985]
pH optimum in Pseudomonas putida: 7-8 [Miyagawa 1985]
Temperature optimum in Pseudomonas putida: 50 °C [Miyagawa 1985]
pH stability in Pseudomonas putida: 6-8 (stable between, labile in acidic pH) [Miyagawa 1985]
Thermal stability in Pseudomonas putida: 50 °C (stable up to) [Miyagawa 1985]
Crystal structure in Pseudomonas putida: tetrahydral crystals [Miyagawa 1985]
Purification in Pseudomonas putida: to homogeneity, chromatography techniques [Miyagawa 1985]
Application in Pseudomonas putida: analysis (enzymatic determination of Bacillus subtilis siderophore itoic acid and 2,3-dihydroxybenzoic acid) [Ito 1993]
Substrates and products in Fusarium incarnatum: benzyloxycarbonyl-glycyl-L-phenylalanine + H2O -> benzoic acid + ? [Röhr 1968a]; glycyl-L-leucine + H2O -> glycine + L-leucine [Röhr 1968a]; glycylglycylglycine + H2O -> glycine + glycylglycine [Röhr 1968a]; N-acetyl-DL-alanine + H2O -> acetic acid + DL-alanine [Röhr 1968a]; N-acetyl-DL-asparagine + H2O -> acetic acid + DL-asparagine (low activity) [Röhr 1968a]; N-acetyl-DL-methionine + H2O -> acetic acid + DL-methionine (low activity) [Röhr 1968a]; N-acetyl-DL-phenylalanine + H2O -> acetic acid + DL-phenylalanine (low activity) [Röhr 1968a]; N-acetyl-DL-tryptophan + H2O -> acetic acid + DL-tryptophan [Röhr 1968a]; N-acetyl-DL-valine + H2O -> acetic acid + DL-valine (very low activity) [Röhr 1968a]; N-acetyl-glycine + H2O -> acetic acid + glycine (low activity) [Röhr 1968a]; N-acetyl-L-cysteine + H2O -> acetic acid + L-cysteine [Röhr 1968a]; N-acetyl-L-glutamine + H2O -> acetic acid + L-glutamine (low activity) [Röhr 1968a]; N-benzoyl-(S-benzoyl)-DL-cysteine + H2O -> benzoic acid + S-benzoyl-DL-cysteine (low activity) [Röhr 1968a]; N-benzoyl-DL-alanine + H2O -> benzoic acid + DL-alanine [Röhr 1968a]; N-benzoyl-DL-alloisoleucine + H2O -> benzoic acid + DL-alloisoleucine [Röhr 1968a]; N-benzoyl-DL-arginine + H2O -> benzoic acid + DL-arginine [Röhr 1968a]; N-benzoyl-DL-asparagine + H2O -> benzoic acid + DL-asparagine [Röhr 1968a]; N-benzoyl-DL-glutamine + H2O -> benzoic acid + DL-glutamine [Röhr 1968a]; N-benzoyl-DL-histidine + H2O -> benzoic acid + DL-histidine [Röhr 1968a]; N-benzoyl-DL-leucine + H2O -> benzoic acid + DL-leucine [Röhr 1968a]; N-benzoyl-DL-methionine + H2O -> benzoic acid + DL-methionine [Röhr 1968a]; N-benzoyl-DL-phenylalanine + H2O -> benzoic acid + DL-phenylalanine [Röhr 1968a]; N-benzoyl-DL-serine + H2O -> benzoic acid + DL-serine [Röhr 1968a]; N-benzoyl-DL-threonine + H2O -> benzoic acid + DL-threonine [Röhr 1968a]; N-benzoyl-DL-tryptophan + H2O -> benzoic acid + DL-tryptophan (low activity) [Röhr 1968a]; N-benzoyl-DL-tyrosine + H2O -> benzoic acid + DL-tyrosine [Röhr 1968a]; N-benzoyl-DL-valine + H2O -> benzoic acid + DL-valine (low activity) [Röhr 1968a]; N-benzoylglycine + H2O -> benzoic acid + glycine (best substrate) [Röhr 1968a]; N-benzoylglycine + H2O -> benzoic acid + glycine (hippurate) [Röhr 1968a]; N-benzoylglycine + H2O -> benzoic acid + glycine [Röhr 1968b]
Inhibitors (-) in Fusarium incarnatum: 8-hydroxyquinoline (60% inhibition at 3.3 mM) [Röhr 1968b]; Ag2+ (complete inhibition at 1 mM) [Röhr 1968b]; Ca2+ (slight inhibition at 1 mM) [Röhr 1968b]; Co2+ (slight inhibition at 1 mM) [Röhr 1968b]; Cu2+ (complete inhibition at 1 mM) [Röhr 1968b]; EDTA (40% inhibition at 10 mM) [Röhr 1968b]; Fe2+ [Röhr 1968b]; Hg2+ (82% inhibition at 1 mM) [Röhr 1968b]; iodoacetic acid (20% inhibition at 10 mM) [Röhr 1968b]; p-chloromercuribenzoic acid (complete inhibition at 1 mM) [Röhr 1968b]
KM in Fusarium incarnatum: 0.0006 mM for hippurate (at 5°C) [Röhr 1968b]
Specific activity in Fusarium incarnatum: 7.4 µmol/min/mg [Röhr 1968b]
Source tissue in Fusarium incarnatum: cell culture (induction of enzyme synthesis by hippurate-containing media) [Röhr 1968a, Röhr 1968b]
pH optimum in Fusarium incarnatum: 7.5 [Röhr 1968b]
pH range in Fusarium incarnatum: 7-8 [Röhr 1968b]
Temperature optimum in Fusarium incarnatum: 60 °C [Röhr 1968b]
pH stability in Fusarium incarnatum: 5-10 (extremely labile below and above) [Röhr 1968a]; 4.3 (irreversible denaturation) [Röhr 1968b]
Thermal stability in Fusarium incarnatum: 5 °C (60% inactivation after 24 h) [Röhr 1968b]; 60 °C (rapid inactivation in absence of substrate) [Röhr 1968b]
Storage in Fusarium incarnatum: -20°C, 10-20% loss of activity within few weeks [Röhr 1968b]
Purification in Fusarium incarnatum: partial [Röhr 1968a, Röhr 1968b]
Substrates and products in Bacillus cereus / Bacillus licheniformis / Bacillus pumilus / Bacillus racemilacticus / Brevibacillus brevis / Brevibacillus laterosporus / Cytobacillus firmus / Geobacillus stearothermophilus / Lysinibacillus sphaericus / Metabacillus fastidiosus / Niallia circulans / Paenibacillus alvei / Paenibacillus larvae subsp. pulvifaciens / Paenibacillus macerans / Paenibacillus polymyxa / Peribacillus simplex / Priestia megaterium / Psychrobacillus insolitus / Sporolactobacillus laevolacticus / Sporosarcina globispora / Sporosarcina pasteurii / Sporosarcina psychrophila / Virgibacillus pantothenticus / Weizmannia coagulans: N-benzoylglycine + H2O -> benzoic acid + glycine (hippurate) [Ottow 1974]
Source tissue in Bacillus cereus / Bacillus licheniformis / Bacillus pumilus / Bacillus racemilacticus / Brevibacillus brevis / Brevibacillus laterosporus / Cytobacillus firmus / Geobacillus stearothermophilus / Lysinibacillus sphaericus / Metabacillus fastidiosus / Niallia circulans / Paenibacillus alvei / Paenibacillus larvae subsp. pulvifaciens / Paenibacillus macerans / Paenibacillus polymyxa / Peribacillus simplex / Priestia megaterium / Psychrobacillus insolitus / Sporolactobacillus laevolacticus / Sporosarcina globispora / Sporosarcina pasteurii / Sporosarcina psychrophila / Virgibacillus pantothenticus / Weizmannia coagulans: cell culture [Ottow 1974]

Enzyme: EC 3.5.1.32: hippurate hydrolase.
Class: Hydrolases > Acting on carbon-nitrogen bonds, other than peptide bonds > In linear amides
Synonyms: hippuricase, Benzoylglycine amidohydrolase, hippurate hydrolase
MetaCyc pathways: S-(2-succinyl)-L-cysteine degradation
Protein in Campylobacter jejuni: strain ATCC 43431, gene hipO [Steele 2006]
Names used in Campylobacter jejuni: hippurate hydrolase [Steele 2006]
Protein in Pseudomonas putida: studied in [Ito 1993, Miyagawa 1985]
Protein in Fusarium incarnatum: studied in [Röhr 1968a, Röhr 1968b]
Protein in Bacillus cereus / Bacillus licheniformis / Bacillus pumilus / Bacillus racemilacticus / Brevibacillus brevis / Brevibacillus laterosporus / Cytobacillus firmus / Geobacillus stearothermophilus / Lysinibacillus sphaericus / Metabacillus fastidiosus / Niallia circulans / Paenibacillus alvei / Paenibacillus larvae subsp. pulvifaciens / Paenibacillus macerans / Paenibacillus polymyxa / Peribacillus simplex / Priestia megaterium / Psychrobacillus insolitus / Sporolactobacillus laevolacticus / Sporosarcina globispora / Sporosarcina pasteurii / Sporosarcina psychrophila / Virgibacillus pantothenticus / Weizmannia coagulans: studied in [Ottow 1974]
Protein in no activity in Bacillus lentus / no activity in Bacillus macquariensis: studied in [Ottow 1974]

References:
[Ito 1993] Ito, T. Enzymic determination of itoic acid, a Bacillus subtilis siderophore, and 2,3-dihydroxybenzoic acid (1993), Appl. Environ. Microbiol., 59, 2343-2345.
[Miyagawa 1985] Miyagawa, E.; Yano, J.; Hamakado, T.; Kido, Y.; Nishimoto, K.; Motoki, Y. Crystallization and properties of N-benzoylglycine amidohydrolase from Pseudomonas putida (1985), Agric. Biol. Chem., 49, 2881-2886.
[Ottow 1974] Ottow, J.C.G. Detection of hippurate hydrolase among Bacillus species by thin layer chromatography and other methods (1974), J. Appl. Bacteriol., 37, 15-30.
[Röhr 1968a] Röhr, M. Hippurathydrolase, ein neues Enzym aus Mikroorganismen, Darstellung einer gereinigten Enzympräparation und Untersuchungen zur Substratspezifität (1968), Monatsh. Chem., 99, 2255-2277.
[Röhr 1968b] Röhr, M. Hippurathydrolase, ein neues Enzym aus Mikroorganismen, 2. Mitt.: Enzymeigenschaften (1968), Monatsh. Chem., 99, 2278-2290.
[Steele 2006] Steele, M.; Marcone, M.; Gyles, C.; Chan, V.L.; Odumeru, J. Enzymatic activity of Campylobacter jejuni hippurate hydrolase (2006), Protein Eng. Des. Sel., 19, 17-25.